MNXR144408: carboxylesterase

Reaction: acetate (MNXM26) + PVA (MNXM734301) = but-3-enoic acid (MNXM739745) + H2O (WATER)
Not balanced or not checked.
Compounds:
- acetate (MNXM26; chebi:30089), C2H3O2, charge -1, SMILES CC(=O)[O-]
- PVA (MNXM734301; seedM:cpd11793)
- but-3-enoic acid (MNXM739745; chebi:35897), C4H6O2, charge 0, SMILES C=CCC(=O)O
- H2O (WATER; mnx:WATER), H2O, charge 0, SMILES [H]O[H]
EC numbers: 3.1.1.1 (carboxylesterase)

The same reaction in each source database:
- SABIO-RK 13571: H2O + Vinylacetate = Acetate + Polyvinyl alcohol
